Schematic presentation of the EMC pathway providing ethylmalonyl-CoA extender unit (a) and of the proposed ALL pathway (b) for biosynthesis of allylmalonyl-CoA extender unit, part of the FK506 biosynthetic machinery
Roles of the crotonyl-CoA carboxylase/reductase homologues in acetate assimilation and biosynthesis of immunosuppressant FK506 in Streptomyces tsukubaensis. Marko Blažič, et al. Microb Cell Fact. 2015;14:164. PMC4606968, F1

Schematic presentation of the EMC pathway providing ethylmalonyl-CoA extender unit (a) and of the proposed ALL pathway (b) for biosynthesis of allylmalonyl-CoA extender unit, part of the FK506 biosynthetic machinery. The step of potential cross-activity of ccr homologues from EMC and ALL pathways is marked by a two-way arrow
